Curated chemical-gene interactions, Comparative Toxicogenomics Database
Organism: Tegillarca granosa

Effects on cell and tissue processes:
- the compound results in decreased antimicrobial humoral response, in Plasma (PMID 35594997)
- the compound results in increased negative regulation of chemotaxis, in Hemocytes (PMID 35594997)
- the compound results in increased negative regulation of MAPK cascade, in Hemocytes (PMID 35594997)
- the compound results in increased positive regulation of reactive oxygen species biosynthetic process, in Hemocytes (PMID 35594997)
- the compound results in increased protein oxidation, in Hemocytes (PMID 35594997)
- the compound results in decreased regulation of actin cytoskeleton organization, in Hemocytes (PMID 35594997)

Compound: Water Pollutants (MeSH D014873)
